Pathway: L-valine biosynthesis
Organism: Chlorobium phaeovibrioides (strain DSM 265 / 1930) (Prosthecochloris vibrioformis (strain DSM 265))

Class: Amino-acid biosynthesis

Sub-pathway: L-valine from pyruvate
Step 2 of 4: Ketol-acid reductoisomerase (NADP(+)), gene ilvC (Cvib_1172), UniProt A4SFC5, EC 1.1.1.86
  (2R)-2,3-dihydroxy-3-methylbutanoate + NADP(+) = (2S)-2-acetolactate + NADPH + H(+) [RHEA:22068]
  (2R,3R)-2,3-dihydroxy-3-methylpentanoate + NADP(+) = (S)-2-ethyl-2-hydroxy-3-oxobutanoate + NADPH + H(+) [RHEA:13493]
  Cofactors: Mg(2+)
  Function: Involved in the biosynthesis of branched-chain amino acids (BCAA). Catalyzes an alkyl-migration followed by a ketol-acid reduction of (S)-2-acetolactate (S2AL) to yield (R)-2,3-dihydroxy-isovalerate. In the isomerase reaction, S2AL is rearranged via a Mg-dependent methyl migration to produce 3-hydroxy-3-methyl-2-ketobutyrate (HMKB). In the reductase reaction, this 2-ketoacid undergoes a metal-dependent reduction by NADPH to yield (R)-2,3-dihydroxy-isovalerate.
  Evidence for the pathway: by sequence model
Step 3 of 4: Dihydroxy-acid dehydratase, gene ilvD (Cvib_1169), UniProt A4SFC2, EC 4.2.1.9
  (2R)-2,3-dihydroxy-3-methylbutanoate => 3-methyl-2-oxobutanoate + H2O [RHEA:24809]
  (2R,3R)-2,3-dihydroxy-3-methylpentanoate => (S)-3-methyl-2-oxopentanoate + H2O [RHEA:27694]
  Cofactors: [2Fe-2S] cluster, Mg(2+)
  Evidence for the pathway: by sequence model
